L-fucose degradation in Salmonella schwarzengrund (strain CVM19633)

Class: Carbohydrate degradation

Sub-pathway: L-lactaldehyde and glycerone phosphate from L-fucose
Step 1 of 3: L-fucose isomerase, gene fucI (SeSA_A3138), UniProt B4TUJ7, EC 5.3.1.25
  L-fucose = L-fuculose [RHEA:17233]
  Cofactors: Mn(2+)
  Location: Cytoplasm
  Evidence for the pathway: by sequence model
